A biosynthetic gene cluster
Organism: Streptomyces vinaceus (NCBI taxon 1960)
Biosynthetic class: NRPS, Type I (release by other (While a weak thioesterase motif (GSAG) could be found in this terminal domain, it is not clear whether it plays any role in peptide cyclization and release; therefore, the mechanism of pentapeptide macrocyclization remains an open question.))
Locus: AY263398.1, positions 1-36401. Evidence linking the locus to the compound: Knock-out studies [doi:10.1128/aac.47.9.2823-2830.2003]; Heterologous expression [doi:10.1002/cbic.200800646]
Annotation: completeness unknown, quality questionable.

References: doi:10.1128/aac.47.9.2823-2830.2003, doi:10.1002/cbic.200800646, doi:10.1039/C39720000660

This cluster makes viomycin (MIBiG BGC0003358).

Compounds
viomycin: 685.3256, 25431310.0000 Da; SMILES C1[C@@H](N=C(N[C@H]1O)N)[C@H]2C(=O)NC[C@@H](C(=O)N[C@H](C(=O)N[C@H](C(=O)N/C(=C\NC(=O)N)/C(=O)N2)CO)CO)NC(=O)C[C@H](CCCN)N; structure evidence: X-ray crystallography [doi:10.1039/C39720000660]; Other (heterologous expression) [doi:10.1002/cbic.200800646]; database ids pubchem:135398671